TEP1
Organism: Homo sapiens
Identifier: Q99973
Protein name: Telomerase protein component 1

Regulation collected from pathway and interaction resources:
- PRKCA (Protein kinase C alpha type) acts on TEP1 [HPRD, InnateDB, PhosphoPoint, SPIKE; PMID 9837921, 16713569]
- CSNK2A1 (Casein kinase II subunit alpha) inhibits TEP1 [KEGG, Kinexus; PMID 11035045]
- MAGI2 (Membrane-associated guanylate kinase, WW and PDZ domain-containing protein 2) acts on TEP1 [Kinexus; PMID 11035045]
- Signalling regulators without a cited paper, each activates TEP1: BAP1, MAGI1, ROCK1 [KEGG]; BLCAP, MYC, MYOCD, PPP2R5D [Wang]
- Signalling regulators without a cited paper, each inhibits TEP1: CHUK [KEGG]; IFNA1, MDM2, PTEN, RPA3, TERF1, TG [Wang]
- Transcription factors without a cited paper, each regulates transcription of TEP1: TP53 [HOCOMOCO, KEGG, PAZAR, DoRothEA confidence C]
- Binding partners, no direction known: ATN1 [HPRD, SPIKE; PMID 16713569]; TERT [BioGRID, Cui2007, HPRD, InnateDB, SPIKE, Wang; PMID 11029039, 9389643, 9837921, 16713569]; TP53 [HPRD, KEGG, SPIKE; PMID 10597287, 16713569]

Intercellular roles and location: intracellular